# methyl-coenzyme M reductase beta subunit
KEGG ortholog K00401
Symbol: mcrB
EC: 2.8.4.1

## Reactions catalysed
Coenzyme B + 2-(Methylthio)ethanesulfonate <=> Coenzyme M 7-mercaptoheptanoylthreonine-phosphate heterodisulfide + Methane (R04541)

## Pathways
Methane metabolism (map00680)
Metabolic pathways (map01100)
Microbial metabolism in diverse environments (map01120)
Carbon metabolism (map01200)

## Modules
Methanogenesis, methanol => methane (M00356)
Methanogenesis, acetate => methane (M00357)
Methanogenesis, methylamine/dimethylamine/trimethylamine => methane (M00563)
Methanogenesis, CO2 => methane (M00567)

## Functional classification
Enzymes > 2. Transferases > 2.8  Transferring sulfur-containing groups > 2.8.4  Transferring alkylthio groups > 2.8.4.1  coenzyme-B sulfoethylthiotransferase

## Cross-references
GO: 0050524

## References
Ermler U et al. Crystal structure of methyl-coenzyme M reductase: the key enzyme of biological methane formation. Science 278:1457-62 (1997) PMID:9367957
